Class: catalytic receptor

Ligands:
Endogenous: GM-CSF [CSF2] (agonist, non-selective; human)
mavrilimumab (antibody, binding, selective; pIC50 9.9; human)

Target: GM-CSF receptor, α subunit
Family: IL-3 receptor family
Genes: human CSF2RA; mouse Csf2ra; rat Csf2ra